phosphoribosylanthranilate isomerase
Rhea reaction RHEA:21540 (part 2 of 2)

Enzyme classification: EC 5.3.1.24, phosphoribosylanthranilate isomerase
Equation: N-(5-phospho-beta-D-ribosyl)anthranilate = 1-(2-carboxyphenylamino)-1-deoxy-D-ribulose 5-phosphate
Left side:
- N-(5-phospho-beta-D-ribosyl)anthranilate [N-(5-phosphonato-β-D-ribosyl)anthranilate]: CHEBI:18277; formula C12H13NO9P, charge -3; SMILES O=C([O-])c1ccccc1N[C@@H]1O[C@H](COP(=O)([O-])[O-])[C@@H](O)[C@H]1O
Right side:
- 1-(2-carboxyphenylamino)-1-deoxy-D-ribulose 5-phosphate [1-(2-carboxylatophenylamino)-1-deoxy-D-ribulose 5-phosphate(3−)]: CHEBI:58613; formula C12H13NO9P, charge -3; SMILES O=C([O-])c1ccccc1NCC(=O)[C@H](O)[C@H](O)COP(=O)([O-])[O-]
Reaction SMILES (left to right): O=C([O-])C1=CC=CC=C1N[C@@H]1O[C@H](COP(=O)([O-])[O-])[C@@H](O)[C@H]1O>>O=C([O-])C1=CC=CC=C1NCC(=O)[C@H](O)[C@H](O)COP(=O)([O-])[O-]
Status: approved, chemically balanced.
Gene Ontology function: GO:0004640 phosphoribosylanthranilate isomerase activity
Cross-references: EcoCyc PRAISOM-RXN; MetaCyc PRAISOM-RXN; KEGG R03509

- Methanoregula boonei (strain DSM 21154 / JCM 14090 / 6A8): trpF, N-(5'-phosphoribosyl)anthranilate isomerase (A7I4T5; by sequence model)
- Methanosarcina acetivorans (strain ATCC 35395 / DSM 2834 / JCM 12185 / C2A): trpF, N-(5'-phosphoribosyl)anthranilate isomerase (Q8TLP6; by sequence model)
- Methanosarcina mazei (strain ATCC BAA-159 / DSM 3647 / Goe1 / Go1 / JCM 11833 / OCM 88) (Methanosarcina frisia): trpF2, N-(5'-phosphoribosyl)anthranilate isomerase 2 (Q8PRX4); trpF1, N-(5'-phosphoribosyl)anthranilate isomerase 1 (Q8PT98)
- Methanothermobacter marburgensis (strain ATCC BAA-927 / DSM 2133 / JCM 14651 / NBRC 100331 / OCM 82 / Marburg) (Methanobacterium thermoautotrophicum): trpF, N-(5'-phosphoribosyl)anthranilate isomerase (P26941)
- Methanothermobacter thermautotrophicus (strain ATCC 29096 / DSM 1053 / JCM 10044 / NBRC 100330 / Delta H) (Methanobacterium thermoautotrophicum): trpF, N-(5'-phosphoribosyl)anthranilate isomerase (O27695)
- Methanothrix thermoacetophila (strain DSM 6194 / JCM 14653 / NBRC 101360 / PT) (Methanosaeta thermophila): trpF, N-(5'-phosphoribosyl)anthranilate isomerase (A0B9D8; by sequence model)
- Methylibium petroleiphilum (strain ATCC BAA-1232 / LMG 22953 / PM1): trpF, N-(5'-phosphoribosyl)anthranilate isomerase (A2SHS5; by sequence model)
- Microcystis aeruginosa (strain NIES-843 / IAM M-2473): trpF, N-(5'-phosphoribosyl)anthranilate isomerase (B0JNJ4; by sequence model)
- Moorella thermoacetica (strain ATCC 39073 / JCM 9320): trpF, N-(5'-phosphoribosyl)anthranilate isomerase (Q2RIT8; by sequence model)
- Mycobacterium avium (strain 104): priA, Phosphoribosyl isomerase A (A0QHH8; by sequence model)
- Mycobacterium bovis (strain ATCC BAA-935 / AF2122/97): priA, Phosphoribosyl isomerase A (P60579)
- Mycobacterium bovis (strain BCG / Pasteur 1173P2): priA, Phosphoribosyl isomerase A (A1KJ19; by sequence model)
- Mycobacterium bovis (strain BCG / Tokyo 172 / ATCC 35737 / TMC 1019): priA, Phosphoribosyl isomerase A (C1ANM5; by sequence model)
- Mycobacterium leprae (strain TN): priA, Phosphoribosyl isomerase A (Q9CC56)
- Mycobacterium sp. (strain JLS): priA, Phosphoribosyl isomerase A (A3Q127; by sequence model)
- Mycobacterium sp. (strain KMS): priA, Phosphoribosyl isomerase A (A1UHK4; by sequence model)
- Mycobacterium sp. (strain MCS): priA, Phosphoribosyl isomerase A (Q1B7G8; by sequence model)
- Mycobacterium tuberculosis (strain ATCC 25177 / H37Ra): priA, Phosphoribosyl isomerase A (A5U2V9; by sequence model)
- Mycobacterium tuberculosis (strain ATCC 25618 / H37Rv): priA, Phosphoribosyl isomerase A (P9WMM5)
- Mycobacterium tuberculosis (strain CDC 1551 / Oshkosh): priA, Phosphoribosyl isomerase A (P9WMM4)
- Mycobacterium ulcerans (strain Agy99): priA, Phosphoribosyl isomerase A (A0PP18; by sequence model)
- Mycobacteroides abscessus (strain ATCC 19977 / DSM 44196 / CCUG 20993 / CIP 104536 / JCM 13569 / NCTC 13031 / TMC 1543 / L948) (Mycobacterium abscessus): priA, Phosphoribosyl isomerase A (B1MBX5; by sequence model)
- Mycolicibacterium paratuberculosis (strain ATCC BAA-968 / K-10) (Mycobacterium paratuberculosis): priA, Phosphoribosyl isomerase A (P60583; by sequence model)
- Mycolicibacterium vanbaalenii (strain DSM 7251 / JCM 13017 / BCRC 16820 / KCTC 9966 / NRRL B-24157 / PYR-1) (Mycobacterium vanbaalenii): priA, Phosphoribosyl isomerase A (A1T8W5; by sequence model)
- Myxococcus xanthus (strain DK1622): trpF, N-(5'-phosphoribosyl)anthranilate isomerase (Q1CZH4; by sequence model)
- Natronomonas pharaonis (strain ATCC 35678 / DSM 2160 / CIP 103997 / JCM 8858 / NBRC 14720 / NCIMB 2260 / Gabara) (Halobacterium pharaonis): trpF, N-(5'-phosphoribosyl)anthranilate isomerase (Q3IQ37; by sequence model)
- Neisseria gonorrhoeae (strain ATCC 700825 / FA 1090): trpF, N-(5'-phosphoribosyl)anthranilate isomerase (Q5F9X5; by sequence model)
- Neisseria gonorrhoeae (strain NCCP11945): trpF, N-(5'-phosphoribosyl)anthranilate isomerase (B4RJU3; by sequence model)
- Neisseria meningitidis serogroup A / serotype 4A (strain DSM 15465 / Z2491): trpF, N-(5'-phosphoribosyl)anthranilate isomerase (Q9JVD1; by sequence model)
- Neisseria meningitidis serogroup B (strain ATCC BAA-335 / MC58): trpF, N-(5'-phosphoribosyl)anthranilate isomerase (Q9K0C6; by sequence model)
- Neisseria meningitidis serogroup C (strain 053442): trpF, N-(5'-phosphoribosyl)anthranilate isomerase (A9M342; by sequence model)
- Neisseria meningitidis serogroup C / serotype 2a (strain ATCC 700532 / DSM 15464 / FAM18): trpF, N-(5'-phosphoribosyl)anthranilate isomerase (A1KSV1; by sequence model)
- Neurospora crassa (strain ATCC 24698 / 74-OR23-1A / CBS 708.71 / DSM 1257 / FGSC 987): trp-1, Multifunctional tryptophan biosynthesis protein (P00908)
- Nitratiruptor sp. (strain SB155-2): trpF, N-(5'-phosphoribosyl)anthranilate isomerase (A6Q1S6; by sequence model)
- Nitrobacter hamburgensis (strain DSM 10229 / NCIMB 13809 / X14): trpF, N-(5'-phosphoribosyl)anthranilate isomerase (Q1QS32; by sequence model)
- Nitrobacter winogradskyi (strain ATCC 25391 / DSM 10237 / CIP 104748 / NCIMB 11846 / Nb-255): trpF, N-(5'-phosphoribosyl)anthranilate isomerase (Q3SWL7; by sequence model)
- Nitrosococcus oceani (strain ATCC 19707 / BCRC 17464 / JCM 30415 / NCIMB 11848 / C-107): trpF, N-(5'-phosphoribosyl)anthranilate isomerase (Q3JCB9; by sequence model)
- Nitrosomonas europaea (strain ATCC 19718 / CIP 103999 / KCTC 2705 / NBRC 14298): trpF, N-(5'-phosphoribosyl)anthranilate isomerase (Q82WI3; by sequence model)
- Nitrosomonas eutropha (strain DSM 101675 / C91 / Nm57): trpF, N-(5'-phosphoribosyl)anthranilate isomerase (Q0AGX6; by sequence model)
- Nitrosospira multiformis (strain ATCC 25196 / NCIMB 11849 / C 71): trpF, N-(5'-phosphoribosyl)anthranilate isomerase (Q2Y7R3; by sequence model)
- Nostoc punctiforme (strain ATCC 29133 / PCC 73102): trpF, N-(5'-phosphoribosyl)anthranilate isomerase (B2J1L6; by sequence model)
- Nostoc sp. (strain PCC 7120 / SAG 25.82 / UTEX 2576): trpF, N-(5'-phosphoribosyl)anthranilate isomerase (Q8YLL0; by sequence model)
- Oceanobacillus iheyensis (strain DSM 14371 / CIP 107618 / JCM 11309 / KCTC 3954 / HTE831): trpF, N-(5'-phosphoribosyl)anthranilate isomerase (Q8ESU3; by sequence model)
- Parabacteroides distasonis (strain ATCC 8503 / DSM 20701 / CIP 104284 / JCM 5825 / NCTC 11152): trpF, N-(5'-phosphoribosyl)anthranilate isomerase (A6L9J9; by sequence model)
- Paracoccus denitrificans (strain Pd 1222): trpF, N-(5'-phosphoribosyl)anthranilate isomerase (A1B8L1; by sequence model)
- Paramagnetospirillum magneticum (strain ATCC 700264 / AMB-1) (Magnetospirillum magneticum): trpF, N-(5'-phosphoribosyl)anthranilate isomerase (Q2W020; by sequence model)
- Parvibaculum lavamentivorans (strain DS-1 / DSM 13023 / NCIMB 13966): trpF, N-(5'-phosphoribosyl)anthranilate isomerase (A7HPD4; by sequence model)
- Pasteurella multocida (strain Pm70): trpC, Tryptophan biosynthesis protein TrpCF (P57855)
- Pelobacter propionicus (strain DSM 2379 / NBRC 103807 / OttBd1): trpF, N-(5'-phosphoribosyl)anthranilate isomerase (A1ANJ2; by sequence model)
- Pelodictyon phaeoclathratiforme (strain DSM 5477 / BU-1): trpF, N-(5'-phosphoribosyl)anthranilate isomerase (B4SD44; by sequence model)
- Penicillium chrysogenum (Penicillium notatum): trpC, Multifunctional tryptophan biosynthesis protein (P24773)
- Petrotoga mobilis (strain DSM 10674 / SJ95): trpF, N-(5'-phosphoribosyl)anthranilate isomerase (A9BHQ4; by sequence model)
- Phanerodontia chrysosporium (White-rot fungus) (Sporotrichum pruinosum): TRPC, Multifunctional tryptophan biosynthesis protein (P25170)
- Phocaeicola vulgatus (strain ATCC 8482 / DSM 1447 / JCM 5826 / CCUG 4940 / NBRC 14291 / NCTC 11154) (Bacteroides vulgatus): trpF, N-(5'-phosphoribosyl)anthranilate isomerase (A6L7N0; by sequence model)
- Phycomyces blakesleeanus: trp1, Multifunctional tryptophan biosynthesis protein (P20409)
- Phytophthora nicotianae (Potato buckeye rot agent) (Phytophthora parasitica): TRP1, Tryptophan biosynthesis protein TRP1 (P24920)
- Picosynechococcus sp. (strain ATCC 27264 / PCC 7002 / PR-6) (Agmenellum quadruplicatum): trpF, N-(5'-phosphoribosyl)anthranilate isomerase (B1XNB2; by sequence model)
- Priestia megaterium (strain ATCC 12872 / QMB1551) (Bacillus megaterium): trpF, N-(5'-phosphoribosyl)anthranilate isomerase (P70938)
- Prosthecochloris aestuarii (strain DSM 271 / SK 413): trpF, N-(5'-phosphoribosyl)anthranilate isomerase (B4S715; by sequence model)
- Pseudomonas aeruginosa (strain ATCC 15692 / DSM 22644 / CIP 104116 / JCM 14847 / LMG 12228 / 1C / PRS 101 / PAO1): trpF, N-(5'-phosphoribosyl)anthranilate isomerase (Q59649)
- Pseudomonas aeruginosa (strain LESB58): trpF, N-(5'-phosphoribosyl)anthranilate isomerase (B7VBQ7; by sequence model)
- Pseudomonas aeruginosa (strain UCBPP-PA14): trpF, N-(5'-phosphoribosyl)anthranilate isomerase (Q02PS6; by sequence model)
- Pseudomonas entomophila (strain DSM 28517 / CCUG 61470 / CECT 7985 / L48): trpF, N-(5'-phosphoribosyl)anthranilate isomerase (Q1ICS3; by sequence model)
- Pseudomonas fluorescens (strain ATCC BAA-477 / NRRL B-23932 / Pf-5): trpF, N-(5'-phosphoribosyl)anthranilate isomerase (Q4KEZ9; by sequence model)
- Pseudomonas fluorescens (strain Pf0-1): trpF, N-(5'-phosphoribosyl)anthranilate isomerase (Q3KF16; by sequence model)
- Pseudomonas fluorescens (strain SBW25): trpF, N-(5'-phosphoribosyl)anthranilate isomerase (C3JZS5; by sequence model)
- Pseudomonas paraeruginosa (strain DSM 24068 / PA7) (Pseudomonas aeruginosa (strain PA7)): trpF, N-(5'-phosphoribosyl)anthranilate isomerase (A6V2W1; by sequence model)
- Pseudomonas putida (strain ATCC 47054 / DSM 6125 / CFBP 8728 / NCIMB 11950 / KT2440): trpF, N-(5'-phosphoribosyl)anthranilate isomerase (Q88LE0; by sequence model)
- Pseudomonas putida (strain ATCC 700007 / DSM 6899 / JCM 31910 / BCRC 17059 / LMG 24140 / F1): trpF, N-(5'-phosphoribosyl)anthranilate isomerase (A5W6Y0; by sequence model)
- Pseudomonas putida (strain GB-1): trpF, N-(5'-phosphoribosyl)anthranilate isomerase (B0KF94; by sequence model)
- Pseudomonas putida (strain W619): trpF, N-(5'-phosphoribosyl)anthranilate isomerase (B1J538; by sequence model)
- Pseudomonas savastanoi pv. phaseolicola (strain 1448A / Race 6) (Pseudomonas syringae pv. phaseolicola (strain 1448A / Race 6)): trpF, N-(5'-phosphoribosyl)anthranilate isomerase (Q48L25; by sequence model)
- Pseudomonas syringae pv. syringae (strain B728a): trpF, N-(5'-phosphoribosyl)anthranilate isomerase (Q4ZVW1; by sequence model)
- Pseudomonas syringae pv. tomato (strain ATCC BAA-871 / DC3000): trpF, N-(5'-phosphoribosyl)anthranilate isomerase (Q87YI1; by sequence model)
- Pyrobaculum aerophilum (strain ATCC 51768 / DSM 7523 / JCM 9630 / CIP 104966 / NBRC 100827 / IM2): trpF, N-(5'-phosphoribosyl)anthranilate isomerase (Q8ZV18)
- Pyrobaculum arsenaticum (strain DSM 13514 / JCM 11321 / PZ6): trpF, N-(5'-phosphoribosyl)anthranilate isomerase (A4WKQ6; by sequence model)
- Pyrobaculum islandicum (strain DSM 4184 / JCM 9189 / GEO3): trpF, N-(5'-phosphoribosyl)anthranilate isomerase (A1RVT3; by sequence model)
- Pyrococcus abyssi (strain GE5 / Orsay): trpF, N-(5'-phosphoribosyl)anthranilate isomerase (Q9V1G7)
- Pyrococcus furiosus (strain ATCC 43587 / DSM 3638 / JCM 8422 / Vc1): trpF, N-(5'-phosphoribosyl)anthranilate isomerase (Q8U092; by sequence model)
- Ralstonia nicotianae (strain ATCC BAA-1114 / GMI1000) (Ralstonia solanacearum): trpF, N-(5'-phosphoribosyl)anthranilate isomerase (Q8XXX9; by sequence model)
- Ralstonia pickettii (strain 12J): trpF, N-(5'-phosphoribosyl)anthranilate isomerase (B2U6Z0; by sequence model)
- Rhizobium etli (strain ATCC 51251 / DSM 11541 / JCM 21823 / NBRC 15573 / CFN 42): trpF, N-(5'-phosphoribosyl)anthranilate isomerase (Q2KE83; by sequence model)
- Rhizobium etli (strain CIAT 652): trpF, N-(5'-phosphoribosyl)anthranilate isomerase (B3PVV1; by sequence model)
- Rhizobium johnstonii (strain DSM 114642 / LMG 32736 / 3841) (Rhizobium leguminosarum bv. viciae): trpF, N-(5'-phosphoribosyl)anthranilate isomerase (Q1MND7; by sequence model)
- Rhizobium leguminosarum bv. trifolii (strain WSM2304): trpF, N-(5'-phosphoribosyl)anthranilate isomerase (B5ZV69; by sequence model)
- Rhizobium meliloti (strain 1021) (Ensifer meliloti) (Sinorhizobium meliloti): trpF, N-(5'-phosphoribosyl)anthranilate isomerase (Q92TD0; by sequence model)
- Rhizobium rhizogenes (strain K84 / ATCC BAA-868) (Agrobacterium radiobacter): trpF, N-(5'-phosphoribosyl)anthranilate isomerase (B9JG42; by sequence model)
- Rhodopseudomonas palustris (strain ATCC BAA-98 / CGA009): trpF, N-(5'-phosphoribosyl)anthranilate isomerase (Q6NDN7; by sequence model)
- Rhodopseudomonas palustris (strain BisA53): trpF, N-(5'-phosphoribosyl)anthranilate isomerase (Q07UH2; by sequence model)
- Rhodopseudomonas palustris (strain BisB18): trpF, N-(5'-phosphoribosyl)anthranilate isomerase (Q21CB8; by sequence model)
- Rhodopseudomonas palustris (strain BisB5): trpF, N-(5'-phosphoribosyl)anthranilate isomerase (Q13EQ3; by sequence model)
- Rhodopseudomonas palustris (strain HaA2): trpF, N-(5'-phosphoribosyl)anthranilate isomerase (Q2J2G3; by sequence model)
- Rhodopseudomonas palustris (strain TIE-1): trpF, N-(5'-phosphoribosyl)anthranilate isomerase (B3Q604; by sequence model)
- Rhodospirillum centenum (strain ATCC 51521 / SW): trpF, N-(5'-phosphoribosyl)anthranilate isomerase (B6IVY6; by sequence model)
- Rhodospirillum rubrum (strain ATCC 11170 / ATH 1.1.1 / DSM 467 / LMG 4362 / NCIMB 8255 / S1): trpF, N-(5'-phosphoribosyl)anthranilate isomerase (Q2RNS6; by sequence model)
- Rippkaea orientalis (strain PCC 8801 / RF-1) (Cyanothece sp. (strain PCC 8801)): trpF, N-(5'-phosphoribosyl)anthranilate isomerase (B7JUH3; by sequence model)
- Roseiflexus castenholzii (strain DSM 13941 / HLO8): trpF, N-(5'-phosphoribosyl)anthranilate isomerase (A7NS83; by sequence model)
- Roseiflexus sp. (strain RS-1): trpF, N-(5'-phosphoribosyl)anthranilate isomerase (A5UYU9; by sequence model)
- Rubrobacter xylanophilus (strain DSM 9941 / JCM 11954 / NBRC 16129 / PRD-1): trpF, N-(5'-phosphoribosyl)anthranilate isomerase (Q1AU93; by sequence model)
- Ruegeria sp. (strain TM1040) (Silicibacter sp.): trpF, N-(5'-phosphoribosyl)anthranilate isomerase (Q1GK79; by sequence model)
- Saccharolobus solfataricus (strain ATCC 35092 / DSM 1617 / JCM 11322 / P2) (Sulfolobus solfataricus): trpF, N-(5'-phosphoribosyl)anthranilate isomerase (P50386)
- Saccharomyces cerevisiae (strain ATCC 204508 / S288c) (Baker's yeast): TRP1, N-(5'-phosphoribosyl)anthranilate isomerase (P00912)
- Saccharomyces kudriavzevii (strain ATCC MYA-4449 / AS 2.2408 / CBS 8840 / NBRC 1802 / NCYC 2889) (Yeast): TRP1, N-(5'-phosphoribosyl)anthranilate isomerase (Q5XQP9)
- Salinibacter ruber (strain DSM 13855 / M31): trpF, N-(5'-phosphoribosyl)anthranilate isomerase (Q2S1Z4; by sequence model)
- Salmonella typhi: trpC, Tryptophan biosynthesis protein TrpCF (Q8Z7D9)
- Salmonella typhimurium (strain LT2 / SGSC1412 / ATCC 700720): trpC, Tryptophan biosynthesis protein TrpCF (P00910)
- Schizosaccharomyces pombe (strain 972 / ATCC 24843) (Fission yeast): trp1, Multifunctional tryptophan biosynthesis protein (Q92370)
- Shouchella clausii (strain KSM-K16) (Alkalihalobacillus clausii): trpF, N-(5'-phosphoribosyl)anthranilate isomerase (Q5WGS2; by sequence model)
- Sinorhizobium fredii (strain NBRC 101917 / NGR234): trpF, N-(5'-phosphoribosyl)anthranilate isomerase (C3MB98; by sequence model)
- Sinorhizobium medicae (strain WSM419) (Ensifer medicae): trpF, N-(5'-phosphoribosyl)anthranilate isomerase (A6UEI0; by sequence model)
- Solibacter usitatus (strain Ellin6076): trpF, N-(5'-phosphoribosyl)anthranilate isomerase (Q01NI7; by sequence model)
- Staphylococcus aureus (strain COL): trpF, N-(5'-phosphoribosyl)anthranilate isomerase (Q5HG48; by sequence model)
- Staphylococcus aureus (strain MRSA252): trpF, N-(5'-phosphoribosyl)anthranilate isomerase (Q6GH34; by sequence model)
- Staphylococcus aureus (strain MSSA476): trpF, N-(5'-phosphoribosyl)anthranilate isomerase (Q6G9I8; by sequence model)
- Staphylococcus aureus (strain MW2): trpF, N-(5'-phosphoribosyl)anthranilate isomerase (P67007; by sequence model)
- Staphylococcus aureus (strain Mu3 / ATCC 700698): trpF, N-(5'-phosphoribosyl)anthranilate isomerase (A7X235; by sequence model)
- Staphylococcus aureus (strain Mu50 / ATCC 700699): trpF, N-(5'-phosphoribosyl)anthranilate isomerase (P67005; by sequence model)
- Staphylococcus aureus (strain N315): trpF, N-(5'-phosphoribosyl)anthranilate isomerase (P67006; by sequence model)
- Staphylococcus aureus (strain NCTC 8325 / PS 47): trpF, N-(5'-phosphoribosyl)anthranilate isomerase (Q2FYR5; by sequence model)
- Staphylococcus aureus (strain USA300): trpF, N-(5'-phosphoribosyl)anthranilate isomerase (Q2FH65; by sequence model)
- Staphylococcus aureus (strain bovine RF122 / ET3-1): trpF, N-(5'-phosphoribosyl)anthranilate isomerase (Q2YXU8; by sequence model)
- Staphylococcus carnosus (strain TM300): trpF, N-(5'-phosphoribosyl)anthranilate isomerase (B9DP52; by sequence model)
- Staphylococcus epidermidis (strain ATCC 12228 / FDA PCI 1200): trpF, N-(5'-phosphoribosyl)anthranilate isomerase (Q8CSN5; by sequence model)
- Staphylococcus epidermidis (strain ATCC 35984 / DSM 28319 / BCRC 17069 / CCUG 31568 / BM 3577 / RP62A): trpF, N-(5'-phosphoribosyl)anthranilate isomerase (Q5HPH1; by sequence model)
- Staphylococcus haemolyticus (strain JCSC1435): trpF, N-(5'-phosphoribosyl)anthranilate isomerase (Q4L678; by sequence model)
- Stenotrophomonas maltophilia (strain K279a): trpF, N-(5'-phosphoribosyl)anthranilate isomerase (B2FNZ5; by sequence model)
- Stenotrophomonas maltophilia (strain R551-3): trpF, N-(5'-phosphoribosyl)anthranilate isomerase (B4SQV5; by sequence model)
- Streptococcus gordonii (strain Challis / ATCC 35105 / BCRC 15272 / CH1 / DL1 / V288): trpF, N-(5'-phosphoribosyl)anthranilate isomerase (A8AW04; by sequence model)
- Streptococcus mutans serotype c (strain ATCC 700610 / UA159): trpF, N-(5'-phosphoribosyl)anthranilate isomerase (Q8DVF4; by sequence model)
- Streptococcus pneumoniae (strain 70585): trpF, N-(5'-phosphoribosyl)anthranilate isomerase (C1C967; by sequence model)
- Streptococcus pneumoniae (strain ATCC 700669 / Spain 23F-1): trpF, N-(5'-phosphoribosyl)anthranilate isomerase (B8ZN60; by sequence model)
- Streptococcus pneumoniae (strain ATCC BAA-255 / R6): trpF, N-(5'-phosphoribosyl)anthranilate isomerase (Q8DNM7; by sequence model)
- Streptococcus pneumoniae (strain Hungary19A-6): trpF, N-(5'-phosphoribosyl)anthranilate isomerase (B1I7S8; by sequence model)
- Streptococcus pneumoniae (strain JJA): trpF, N-(5'-phosphoribosyl)anthranilate isomerase (C1CG43; by sequence model)
- Streptococcus pneumoniae (strain P1031): trpF, N-(5'-phosphoribosyl)anthranilate isomerase (C1CMD4; by sequence model)
- Streptococcus pneumoniae (strain Taiwan19F-14): trpF, N-(5'-phosphoribosyl)anthranilate isomerase (C1CT52; by sequence model)
- Streptococcus pneumoniae serotype 19F (strain G54): trpF, N-(5'-phosphoribosyl)anthranilate isomerase (B5E7M4; by sequence model)
- Streptococcus pneumoniae serotype 2 (strain D39 / NCTC 7466): trpF, N-(5'-phosphoribosyl)anthranilate isomerase (Q04IY8; by sequence model)
- Streptococcus pneumoniae serotype 4 (strain ATCC BAA-334 / TIGR4): trpF, N-(5'-phosphoribosyl)anthranilate isomerase (Q97P31; by sequence model)
- Streptomyces avermitilis (strain ATCC 31267 / DSM 46492 / JCM 5070 / NBRC 14893 / NCIMB 12804 / NRRL 8165 / MA-4680): priA, Phosphoribosyl isomerase A (Q82AA1; by sequence model)
- Streptomyces griseus subsp. griseus (strain JCM 4626 / CBS 651.72 / NBRC 13350 / KCC S-0626 / ISP 5235): priA, Phosphoribosyl isomerase A (B1W0M4; by sequence model)
- Stutzerimonas stutzeri (strain A1501) (Pseudomonas stutzeri): trpF, N-(5'-phosphoribosyl)anthranilate isomerase (A4VKF4; by sequence model)
- Sulfolobus acidocaldarius (strain ATCC 33909 / DSM 639 / JCM 8929 / NBRC 15157 / NCIMB 11770): trpF, N-(5'-phosphoribosyl)anthranilate isomerase (Q4J8X6; by sequence model)
- Sulfurihydrogenibium sp. (strain YO3AOP1): trpF, N-(5'-phosphoribosyl)anthranilate isomerase (B2V7Q4; by sequence model)
- Sulfurovum sp. (strain NBC37-1): trpF, N-(5'-phosphoribosyl)anthranilate isomerase (A6QC86; by sequence model)
- Symbiobacterium thermophilum (strain DSM 24528 / JCM 14929 / IAM 14863 / T): trpF, N-(5'-phosphoribosyl)anthranilate isomerase (Q67PJ5; by sequence model)
- Synechococcus elongatus (strain ATCC 33912 / PCC 7942 / FACHB-805) (Anacystis nidulans R2): trpF, N-(5'-phosphoribosyl)anthranilate isomerase (Q31R79; by sequence model)
- Synechococcus sp. (strain ATCC 27144 / PCC 6301 / SAUG 1402/1) (Anacystis nidulans): trpF, N-(5'-phosphoribosyl)anthranilate isomerase (Q5N322; by sequence model)
- Synechococcus sp. (strain JA-2-3B'a(2-13)) (Cyanobacteria bacterium Yellowstone B-Prime): trpF, N-(5'-phosphoribosyl)anthranilate isomerase (Q2JPT2; by sequence model)
- Synechococcus sp. (strain JA-3-3Ab) (Cyanobacteria bacterium Yellowstone A-Prime): trpF, N-(5'-phosphoribosyl)anthranilate isomerase (Q2JW90; by sequence model)
- Synechocystis sp. (strain ATCC 27184 / PCC 6803 / Kazusa): trpF, N-(5'-phosphoribosyl)anthranilate isomerase (P74435)
- Syntrophomonas wolfei subsp. wolfei (strain DSM 2245B / Goettingen): trpF, N-(5'-phosphoribosyl)anthranilate isomerase (Q0B004; by sequence model)
- Syntrophus aciditrophicus (strain SB): trpF, N-(5'-phosphoribosyl)anthranilate isomerase (Q2LUD8; by sequence model)
- Thermoanaerobacter pseudethanolicus (strain ATCC 33223 / 39E) (Clostridium thermohydrosulfuricum): trpF, N-(5'-phosphoribosyl)anthranilate isomerase (B0K8T5; by sequence model)
- Thermoanaerobacter sp. (strain X514): trpF, N-(5'-phosphoribosyl)anthranilate isomerase (B0K2U0; by sequence model)
- Thermococcus kodakarensis (strain ATCC BAA-918 / JCM 12380 / KOD1) (Pyrococcus kodakaraensis (strain KOD1)): trpF, N-(5'-phosphoribosyl)anthranilate isomerase (Q9YGB1)
- Thermodesulfovibrio yellowstonii (strain ATCC 51303 / DSM 11347 / YP87): trpF, N-(5'-phosphoribosyl)anthranilate isomerase (B5YKL4; by sequence model)
- Thermoplasma volcanium (strain ATCC 51530 / DSM 4299 / JCM 9571 / NBRC 15438 / GSS1): trpF, N-(5'-phosphoribosyl)anthranilate isomerase (Q979V6)
- Thermosynechococcus vestitus (strain NIES-2133 / IAM M-273 / BP-1): trpF, N-(5'-phosphoribosyl)anthranilate isomerase (Q8DGP3; by sequence model)
- Thermotoga maritima (strain ATCC 43589 / DSM 3109 / JCM 10099 / NBRC 100826 / MSB8): trpF, N-(5'-phosphoribosyl)anthranilate isomerase (Q56320)
- Thermotoga neapolitana (strain ATCC 49049 / DSM 4359 / NBRC 107923 / NS-E): trpF, N-(5'-phosphoribosyl)anthranilate isomerase (B9K6Z3; by sequence model)
- Thermotoga petrophila (strain ATCC BAA-488 / DSM 13995 / JCM 10881 / RKU-1): trpF, N-(5'-phosphoribosyl)anthranilate isomerase (A5IKT2; by sequence model)
- Thermotoga sp. (strain RQ2): trpF, N-(5'-phosphoribosyl)anthranilate isomerase (B1LA13; by sequence model)
- Thiobacillus denitrificans (strain ATCC 25259 / T1): trpF, N-(5'-phosphoribosyl)anthranilate isomerase (Q3SHL8; by sequence model)
- Trichlorobacter lovleyi (strain ATCC BAA-1151 / DSM 17278 / SZ) (Geobacter lovleyi): trpF, N-(5'-phosphoribosyl)anthranilate isomerase (B3E754; by sequence model)
- Trichodesmium erythraeum (strain IMS101): trpF, N-(5'-phosphoribosyl)anthranilate isomerase (Q10XS2; by sequence model)
- Trichormus variabilis (strain ATCC 29413 / PCC 7937) (Anabaena variabilis): trpF, N-(5'-phosphoribosyl)anthranilate isomerase (Q3MA33; by sequence model)
- Vibrio cholerae serotype O1 (strain ATCC 39315 / El Tor Inaba N16961): trpCF, Tryptophan biosynthesis protein TrpCF (Q9KST5)
- Vibrio parahaemolyticus serotype O3:K6 (strain RIMD 2210633): trpC, Tryptophan biosynthesis protein TrpCF (P22098)
- Wickerhamomyces anomalus (Yeast) (Hansenula anomala): TRP1, N-(5'-phosphoribosyl)anthranilate isomerase (Q875I3)
- Xanthomonas campestris pv. campestris (strain 8004): trpF, N-(5'-phosphoribosyl)anthranilate isomerase (Q4UWD4; by sequence model)
- Xanthomonas campestris pv. campestris (strain ATCC 33913 / DSM 3586 / NCPPB 528 / LMG 568 / P 25): trpF, N-(5'-phosphoribosyl)anthranilate isomerase (Q8P7R6; by sequence model)
- Xanthomonas campestris pv. campestris (strain B100): trpF, N-(5'-phosphoribosyl)anthranilate isomerase (B0RR82; by sequence model)
- Xanthomonas citri pv. citri (strain 306): trpF, N-(5'-phosphoribosyl)anthranilate isomerase (Q8PJ26; by sequence model)
- Xanthomonas euvesicatoria pv. vesicatoria (strain 85-10) (Xanthomonas campestris pv. vesicatoria): trpF, N-(5'-phosphoribosyl)anthranilate isomerase (Q3BRL1; by sequence model)
- Xanthomonas oryzae pv. oryzae (strain KACC10331 / KXO85): trpF, N-(5'-phosphoribosyl)anthranilate isomerase (Q5GXR3; by sequence model)
- Xanthomonas oryzae pv. oryzae (strain MAFF 311018): trpF, N-(5'-phosphoribosyl)anthranilate isomerase (Q2P0U0; by sequence model)
- Xanthomonas oryzae pv. oryzae (strain PXO99A): trpF, N-(5'-phosphoribosyl)anthranilate isomerase (B2SVN9; by sequence model)
- Xylella fastidiosa (strain 9a5c): trpF, N-(5'-phosphoribosyl)anthranilate isomerase (Q9PDK5; by sequence model)
- Xylella fastidiosa (strain M12): trpF, N-(5'-phosphoribosyl)anthranilate isomerase (B0U6K5; by sequence model)
- Xylella fastidiosa (strain M23): trpF, N-(5'-phosphoribosyl)anthranilate isomerase (B2I9J1; by sequence model)
- Xylella fastidiosa (strain Temecula1 / ATCC 700964): trpF, N-(5'-phosphoribosyl)anthranilate isomerase (Q87DS0; by sequence model)
- Yersinia pestis: trpC, Tryptophan biosynthesis protein TrpCF (Q8ZEG8)
- Zygosaccharomyces bailii: TRP1, N-(5'-phosphoribosyl)anthranilate isomerase (Q9HFW8)
- Zymomonas mobilis subsp. mobilis (strain ATCC 31821 / ZM4 / CP4): trpF, N-(5'-phosphoribosyl)anthranilate isomerase (Q5NPZ5; by sequence model)
- Zymomonas mobilis subsp. pomaceae (strain ATCC 29192 / DSM 22645 / JCM 10191 / CCUG 17912 / NBRC 13757 / NCIMB 11200 / NRRL B-4491 / Barker I): trpF, N-(5'-phosphoribosyl)anthranilate isomerase (Q9S3U4; by sequence model)

Literature: PMID:8897600, PMID:15654319, PMID:3286643, PMID:3535653
